Apoptosis Deregulation and the Development of Cancer Multi-Drug Resistance
Apoptosis Deregulation and the Development of Cancer Multi-Drug Resistance. Christiana M. Neophytou, et al. Cancers (Basel). 2021 Sep;13(17):4363. PMC8430856, F2

Deregulation of apoptotic pathways during the MDR development in cancer. The PI3K/AKT survival pathway is frequently overactive in MDR cancers, partly due to increased levels of growth ligands and receptors. Binding of growth factors to receptor tyrosine kinases (RTKs) stimulates PI3K by autophosphorylation; PI3K then catalyzes the conversion of PIP2 to PIP3 while tumor suppressor PTEN has an opposing function. PTEN is often mutated and thus inactive in MDR cancers. PI3K mediates the activation of AKT via phosphorylation on Thr308 and Ser473 by PDK1 and PDK2, respectively. AKT can then activate MDM2 which blocks the function of p53. P53 regulates (among others) the levels and activation status of the Bcl-2 family of proteins. The balance between the levels of the pro-apoptotic and anti-apoptotic Bcl-2 family proteins, controls the release of pro-apoptotic factors from mitochondria. Once released, cytochrome-c activates firstly caspase-9 and then the executioner caspases-3, -6 and -7. Furthermore, in MDR cancers, members of the IAP family are overexpressed, blocking caspase function. SMAC/Diablo are also released from the mitochondria during apoptosis and can inhibit the function of IAPs. NFkB is indirectly activated by growth factors via the PI3K/AKT pathway and up-regulates IAPs, e.g., survivin via regulation at the transcriptional level. Factors released by CAFs increase tumor cells survival via the activation of the PI3K/AKT pathway and inhibit apoptotic pathways. The cellular and non-cellular components of the TME as well as modifications in metabolic pathways and mechanical stress have been also implicated in resistance to cancer-cells targeting pro-apoptotic therapeutic agents. The composition and structure of stromal components in tumors increase interstitial fluid pressure (IFP) hindering the penetration of macromolecules through tissue and influence the sensitivity of tumor cells to therapy []. The hypoxic TME favours cells that have lost sensitivity to p53-mediated apoptosis and that are deficient in DNA mismatch repair leading to resistance to platinum-based chemotherapeutic agents []. Moreover, the low extracellular pH in tumors decreases the cellular uptake of weakly basic drugs such as doxorubicin, mitoxantrone, vincristine and vinblastine []. Multi Drug Resistant (MDR); Receptor Tyrosine Kinases (RTKs); Phosphatidylinositol 4,5-bisphosphate PtdIns(4,5)P2, (PIP2); Phosphatidylinositol (3,4,5)-triphosphate PtdIns(3,4,5)P3, (PIP3); Phosphoinositide-dependent kinase, (PDK); Tumor Microenvironment (TME); Inhibitors of Apoptosis Proteins, (IAPs); Cancer Associated Fibroblasts, (CAFs).

Text mining of the figure suggests these Homo sapiens genes: PDK2, MDM2, BID, BAD, PTEN, TRIAP1
